TRMT61B (Homo sapiens): relations recorded in Comparative Toxicogenomics Database

TRMT61B is affected by Lactic Acid [PMID 30851411]; Resveratrol [PMID 23557933]; Selenium [PMID 19244175]; aristolochic acid A [PMID 33212167]; benzo[a]pyrene [PMID 21632981, 27901495]; bisphenol A [PMID 29275510]; copper(II) sulfate [PMID 19549813]; cyclosporin A [PMID 25562108]; dicrotophos [PMID 28302478]; paracetamol [PMID 21420995, 26690555]; quercetin [PMID 21632981]; ribonucleotide; sunitinib [PMID 31533062]; urethane [PMID 28818685]; valproic acid [PMID 25979313].